Reaction: O2 + 2 1-Nitrobutane <-> 2 Butanal + 2 Nitrite (SABIO-RK)
MetaNetX Reaction: MNXR133899

Neurospora crassa: nitronate monooxygenase (EC 1.13.12.16), ncd-2 (Q01284). Source: Involvement of a flavosemiquinone in the enzymatic oxidation of nitroalkanes catalyzed by 2-nitropropane dioxygenase (PMID 15582992).
  O2 + 1-Nitrobutane => Butanal + Nitrite
  1-Nitrobutane + O2 => Butanal + Nitrite
  O2 + 1-Nitrobutane => Butanal + Nitrite; rate law Sequential; recombinant; pH 8, 30 °C; Ki(1-Nitrobutane) 0.19 ± 0.001 M, kcat/Km(O2) 1.2e+07 ± 1e+06 M^-1 s^-1, kcat/Km(1-Nitrobutane) 400 ± 1 M^-1 s^-1, Km(1-Nitrobutane) 0.015 ± 0.001 M, Km(O2) 0 to 2e-06 M, kcat 5.9 ± 0.1 s^-1
  1-Nitrobutane + O2 => Butanal + Nitrite; rate law Michaelis-Menten; recombinant; pH 8, 30 °C; kcat 6.2 ± 0.4 s^-1, kcat/Km(1-Nitrobutane) 350 ± 50 M^-1 s^-1, Km(1-Nitrobutane) 0.0179 ± 0.002 M